BPAcatechol (cpd09478) in ModelSEED biochemistry

formula C15H16O3, charge 0, mass 244.0; SMILES CC(C)(c1ccc(O)cc1)c1ccc(O)c(O)c1; InChIKey YGFAMQHMUSBLBC-UHFFFAOYSA-N

Synonyms: 5-Hydroxybisphenol; 5-Hydroxybisphenol A

KEGG C13626

Formed in:
- Bisphenol A => BPAcatechol (rxn04690)
Consumed in:
- BPAcatechol <=> 2 H+ + BPAquinone (rxn04691)